Reactions and enzymes of one metabolic pathway
- UDP-N-acetylglucosamine-undecaprenyl-phosphate N-acetylglucosaminephosphotransferase (EC 2.7.8.33) [Escherichia coli K-12 wecA; Bacillus subtilis subsp. subtilis str. 168 tagO]: UDP-N-acetyl-alpha-D-glucosamine + ditrans,octacis-undecaprenyl phosphate = UMP + N-acetyl-alpha-D-glucosaminyl-diphospho-ditrans,octacis-undecaprenol
   note: natural substrates
   ids: KEGG R08856; MetaCyc GLCNACPTRANS-RXN; BRENDA BR49478
- UDP-GalNAc:alpha-D-GalNAc-diphosphoundecaprenol alpha-1,3-N-acetylgalactosaminyltransferase (EC 2.4.1.306): UDP-N-acetyl-alpha-D-galactosamine + N-acetyl-alpha-D-galactosaminyl-diphospho-ditrans,octacis-undecaprenol = UDP + alpha-D-GalNAc-(1->3)-alpha-D-GalNAc-diphospho-ditrans,octacis-undecaprenol
   note: natural substrates
   ids: MetaCyc RXN-14560; BRENDA BR50655
- GDP-Fuc:beta-D-Gal-1,3-alpha-D-GalNAc-1,3-alpha-GalNAc-diphosphoundecaprenol alpha-1,2-fucosyltransferase (EC 2.4.1.308): GDP-beta-L-fucose + beta-D-Gal-(1->3)-alpha-D-GalNAc-(1->3)-alpha-D-GalNAc-diphospho-ditrans,octacis-undecaprenol = GDP + alpha-L-Fuc-(1->2)-beta-D-Gal-(1->3)-alpha-D-GalNAc-(1->3)-alpha-D-GalNAc-diphospho-ditrans,octacis-undecaprenol
   note: natural substrates
   ids: MetaCyc RXN-14562; BRENDA BR50657
- N-acetylgalactosaminide beta-1,3-galactosyltransferase (EC 2.4.1.122) [Homo sapiens C1GALT1; Mus musculus C1galt1]: UDP-alpha-D-galactose + alpha-D-GalNAc-(1->3)-alpha-D-GalNAc-diphospho-ditrans,octacis-undecaprenol = UDP + beta-D-Gal-(1->3)-alpha-D-GalNAc-(1->3)-alpha-D-GalNAc-diphospho-ditrans,octacis-undecaprenol
   note: natural substrates
   ids: MetaCyc RXN-14561; BRENDA BS422083
-  (EC 2.3.1): alpha-L-Fuc-(1rarr2)-beta-D-Gal-(1rarr3)-alpha-D-GalNAc-(1rarr3)-alpha-D-GalNAc-PP-Und + acetyl-CoA = 3,4-diacetyl-alpha-L-Fuc-(1rarr2)-beta-D-Gal-(1rarr3)-alpha-D-GalNAc-(1rarr3)-alpha-D-GalNAc-PP-Und + coenzyme A
   note: natural substrates
   ids: MetaCyc RXN-22163
- N-acetyl-alpha-D-glucosaminyl-diphospho-ditrans,octacis-undecaprenol 4-epimerase (EC 5.1.3.26): N-acetyl-alpha-D-glucosaminyl-diphospho-ditrans,octacis-undecaprenol = N-acetyl-alpha-D-galactosaminyl-diphospho-ditrans,octacis-undecaprenol
   note: natural substrates
   ids: MetaCyc RXN-14572; BRENDA BR50723
- no enzyme assigned: 3,4-diacetyl-alpha-L-Fuc-(1rarr2)-beta-D-Gal-(1rarr3)-alpha-D-GalNAc-(1rarr3)-alpha-D-GalNAc-PP-Und + H+ = 3,4-diacetyl-alpha-L-Fuc-(1rarr2)-beta-D-Gal-(1rarr3)-alpha-D-GalNAc-(1rarr3)-alpha-D-GalNAc-PP-Und + H+
   note: natural substrates
   ids: MetaCyc RXN-22164
-  (EC 2.4.99): 3,4-diacetyl-alpha-L-Fuc-(1rarr2)-beta-D-Gal-(1rarr3)-alpha-D-GalNAc-(1rarr3)-alpha-D-GalNAc-PP-Und = Escherichia coli serotype O:127 O antigen + di-trans,octa-cis-undecaprenyl diphosphate + H+
   note: natural substrates, protein
   ids: MetaCyc RXN-22165
Gene names in square brackets are Swiss-Prot proteins with that EC number.

Pathway: Escherichia coli serotype O:127 O antigen biosynthesis (MetaCyc pathway; reactions matched in BKMS-react)